MIR939 (Homo sapiens): relations recorded in Comparative Toxicogenomics Database

MIR939 is affected by asbestos [PMID 21563230]; biphenyl-4-amine [PMID 24857880]; cisplatin [PMID 27392435]; sodium arsenite [PMID 32066060].